# CblR - Thermoproteales

Organism: Thermoproteales
Source: RegPrecise 3
Regulator type: Transcription factor
Genomes: Pyrobaculum aerophilum str. IM2 (12 genes); Pyrobaculum islandicum DSM 4184 (3 genes); Pyrobaculum calidifontis JCM 11548 (12 genes); Thermoproteus neutrophilus V24Sta (7 genes)
Most common sites: TAATGGAGGATTCTCCAGCT, TAGTGGAAAAAAATCCTATA, TATAGGATTTTTTTCCACTA, TATGGGAAATTTGTCCCTTA, GTTGGGATATTTCTCCTATA, TATAGGAGAAATATCCCAAC

Regulated gene orthologs, most conserved first:
- cbiG (Cobalamin biosynthesis protein CbiG): 3 of 4 genomes (PAE0339, Pcal_1529, Tneu_0291)
- cbtA (Predicted cobalt transporter CbtA): 3 of 4 genomes (PAE0342, Pcal_1527, Tneu_0292)
- btuF (Vitamin B12 ABC transporter, B12-binding component BtuF): 2 of 4 genomes (PAE0367, Pcal_1519)
- btuC (Vitamin B12 ABC transporter, permease component BtuC): 2 of 4 genomes (PAE0366, Pcal_1518)
- cbiE (Cobalt-precorrin-6y C5-methyltransferase (EC 2.1.1.-)): 2 of 4 genomes (PAE0340, Pcal_1528)
- cbiC (Cobalt-precorrin-8x methylmutase (EC 5.4.1.2)): 2 of 4 genomes (PAE0343, Pcal_1526)
- cbiH (Cobalt-precorrin-3b C17-methyltransferase): 2 of 4 genomes (PAE0344, Pcal_1525)
- cbiD (Cobalt-precorrin-6 synthase, anaerobic): 2 of 4 genomes (PAE0346, Pcal_1524)
- cbiT (Cobalt-precorrin-6y C15-methyltransferase [decarboxylating] (EC 2.1.1.-)): 2 of 4 genomes (PAE0347, Pcal_1523)
- cbiL (Cobalt-precorrin-2 C20-methyltransferase (EC 2.1.1.130)): 2 of 4 genomes (PAE0348, Pcal_1522)
- cbiF (Cobalt-precorrin-4 C11-methyltransferase (EC 2.1.1.133)): 2 of 4 genomes (PAE0349, Pcal_1521)
- nrdD (Ribonucleotide reductase of class III (anaerobic), large subunit (EC 1.17.4.2)): 2 of 4 genomes (Pisl_0226, Tneu_0378)
- nrdG (Ribonucleotide reductase of class III (anaerobic), activating protein (EC 1.97.1.4)): 2 of 4 genomes (Pisl_0225, Tneu_0379)
- btuD (Vitamin B12 ABC transporter, ATPase component BtuD): 1 of 4 genomes (Pcal_1517)
- cobD (L-threonine 3-O-phosphate decarboxylase (EC 4.1.1.81)): 1 of 4 genomes (Tneu_0290)
- cobS (Cobalamin-5-phosphate synthase CobS): 1 of 4 genomes (Tneu_0289)

Biological process: Cobalamin biosynthesis
